S-adenosylmethioninamine biosynthesis in Parasynechococcus marenigrum (strain WH8102)

Class: Amine and polyamine biosynthesis

Sub-pathway: S-adenosylmethioninamine from S-adenosyl-L-methionine
Step 1 of 1: S-adenosylmethionine decarboxylase proenzyme, gene speH (SYNW2050), UniProt Q7U4L7, EC 4.1.1.50
  S-adenosyl-L-methionine + H(+) = S-adenosyl 3-(methylsulfanyl)propylamine + CO2 [RHEA:15981]
  Cofactors: pyruvate
  Function: Catalyzes the decarboxylation of S-adenosylmethionine to S-adenosylmethioninamine (dcAdoMet), the propylamine donor required for the synthesis of the polyamines spermine and spermidine from the diamine putrescine.
  Evidence for the pathway: by sequence model
